Organism: Homo sapiens (Human)

Member: Ankyrin repeat and SOCS box protein 4, gene ASB4, UniProt Q9Y574
  Location: Cytoplasm
  Function: Probable substrate-recognition component of a SCF-like ECS (Elongin-Cullin-SOCS-box protein) E3 ubiquitin-protein ligase complex which mediates the ubiquitination and subsequent proteasomal degradation of target proteins. Promotes differentiation and maturation of the vascular lineage by an oxygen-dependent mechanism (By similarity). Also acts as a negative regulator of GPS1, a component of the COP9 signalosome (CSN) multiprotein complex, thereby inhibiting the serine phosphorylation of IRS1 (By similarity). Regulates IRS4 levels by directing its degradation via ubiquitination and thereby decreases the downstream signal of IRS4 (PubMed:21955513). Plays a critical role during early vascular development and proper placentation. Mechanistically, negatively regulates the transcriptional regulator inhibitor of DNA binding 2/ID2 expression through polyubiquitination and proteasome dependent degradation (PubMed:24586788).
Member: Ankyrin repeat and SOCS box protein 5, gene ASB5, UniProt Q8WWX0
  Function: May be a substrate-recognition component of a SCF-like ECS (Elongin-Cullin-SOCS-box protein) E3 ubiquitin-protein ligase complex which mediates the ubiquitination and subsequent proteasomal degradation of target proteins. May play a role in the initiation of arteriogenesis (By similarity).
Member: Ankyrin repeat and SOCS box protein 6, gene ASB6, UniProt Q9NWX5
  Location: Cytoplasm
  Function: Probable substrate-recognition component of a SCF-like ECS (Elongin-Cullin-SOCS-box protein) E3 ubiquitin-protein ligase complex which mediates the ubiquitination and subsequent proteasomal degradation of target proteins. May play a role in the regulation of cell proliferation and autophagy by promoting the ubiquitination and degradation of SQSTM1 (PubMed:34164402).
Member: Ankyrin repeat and SOCS box protein 7, gene ASB7, UniProt Q9H672
  Location: Chromosome. Nucleus
  Function: Substrate-recognition component of a cullin-5-RING E3 ubiquitin-protein ligase complex (ECS complex, also named CRL5 complex), which mediates the ubiquitination and subsequent proteasomal degradation of target proteins, such as LZTS1, PSRC1 and SUV39H1 (PubMed:16325183, PubMed:27697924, PubMed:39039081, PubMed:40440427). The ECS(ASB7) complex acts as a negative regulator of H3K9me3 histone mark by mediating ubiquitination and degradation of SUV39H1: ASB7 is recruited to heterochromatin by CBX5 (HP1 alpha), where it associates with SUV39H1, promoting the ubiquitin-proteasome-mediated degradation of SUV39H1 (PubMed:40440427). During mitosis, ASB7 is phosphorylated and inactivated, allowing SUV39H1 activity (PubMed:40440427). The ECS(ASB7) complex also plays a role in spindle dynamics and genome integrity by targeting the mitotic progression protein PSRC1 for proteasomal degradation in a cell cycle-dependent manner (PubMed:27697924). Also participates in meiosis by mediating the proper attachment between kinetochores and microtubules (By similarity).
  Evidence for the pathway: experimental (PMID:16325183, PMID:27697924, PMID:39039081, PMID:40440427)
Member: Ankyrin repeat and SOCS box protein 8, gene ASB8, UniProt Q9H765
  Location: Cytoplasm
  Function: May be a substrate-recognition component of a SCF-like ECS (Elongin-Cullin-SOCS-box protein) E3 ubiquitin-protein ligase complex which mediates the ubiquitination and subsequent proteasomal degradation of target proteins. Inhibits IFN-beta production through the IRF3 signaling pathway by targeting TBK1 via 'Lys-48'-linked ubiquitination, leading to its proteasomal degradation (PubMed:32298923).
Member: Ankyrin repeat and SOCS box protein 9, gene ASB9, UniProt Q96DX5
  Location: Mitochondrion
  Function: Substrate-recognition component of a cullin-5-RING E3 ubiquitin-protein ligase complex (ECS complex, also named CRL5 complex), which mediates the ubiquitination and subsequent proteasomal degradation of target proteins (PubMed:25654263, PubMed:33268465). The ECS(ASB9) complex catalyzes ubiquitination of creatine kinases CKB and CKMT1A (PubMed:20302626, PubMed:22418839, PubMed:25654263, PubMed:33268465).
  Function: [Isoform 2]: Does not interact with the Elongin BC complex, likely to be a negative regulator of isoform 1.
  Evidence for the pathway: experimental (PMID:25654263, PMID:33268465)
Member: Attractin, gene ATRN, UniProt O75882
  Location: [Isoform 1]: Cell membrane; Single-pass type I membrane protein. [Isoform 2]: Secreted. [Isoform 3]: Secreted
  Function: Substrate-recognition component of a membrane-tethered ubiquitin ligase complex that acts as a negative regulator of melanocortin receptor signaling by mediating ubiquitination of MC1R and MC4R (By similarity). Within the complex, MEGF8 both recognizes MC1R and MC4R and recruits the cytoplasmic E3 ubiquitin ligase MGRN1 (By similarity). Involved in the initial immune cell clustering during inflammatory response and may regulate chemotactic activity of chemokines (PubMed:9736737). Has a critical role in normal myelination in the central nervous system (By similarity).
  Evidence for the pathway: by similarity
Member: Attractin-like protein 1, gene ATRNL1, UniProt Q5VV63
  Location: Cell membrane; Single-pass membrane protein
  Function: Substrate-recognition component of a membrane-tethered ubiquitin ligase complex that acts as a negative regulator of melanocortin receptor signaling by mediating ubiquitination of MC1R and MC4R. Within the complex, MEGF8 both recognizes MC1R and MC4R and recruits the cytoplasmic E3 ubiquitin ligase MGRN1.
  Evidence for the pathway: by similarity
Member: BRCA1-associated RING domain protein 1, gene BARD1, UniProt Q99728, EC 2.3.2.27
  S-ubiquitinyl-[E2 ubiquitin-conjugating enzyme]-L-cysteine + [acceptor protein]-L-lysine = [E2 ubiquitin-conjugating enzyme]-L-cysteine + N(6)-ubiquitinyl-[acceptor protein]-L-lysine. PMID:12890688, PMID:20351172
  Location: Nucleus
Member: BRCA1-associated protein, gene BRAP, UniProt Q7Z569, EC 2.3.2.27
  S-ubiquitinyl-[E2 ubiquitin-conjugating enzyme]-L-cysteine + [acceptor protein]-L-lysine = [E2 ubiquitin-conjugating enzyme]-L-cysteine + N(6)-ubiquitinyl-[acceptor protein]-L-lysine. PMID:14724641
  Location: Cytoplasm
  Function: Negatively regulates MAP kinase activation by limiting the formation of Raf/MEK complexes probably by inactivation of the KSR1 scaffold protein. Also acts as a Ras responsive E3 ubiquitin ligase that, on activation of Ras, is modified by auto-polyubiquitination resulting in the release of inhibition of Raf/MEK complex formation. May also act as a cytoplasmic retention protein with a role in regulating nuclear transport.
Member: Breast cancer type 1 susceptibility protein, gene BRCA1, UniProt P38398, EC 2.3.2.27
  S-ubiquitinyl-[E2 ubiquitin-conjugating enzyme]-L-cysteine + [acceptor protein]-L-lysine = [E2 ubiquitin-conjugating enzyme]-L-cysteine + N(6)-ubiquitinyl-[acceptor protein]-L-lysine. PMID:10500182, PMID:12887909, PMID:12890688, PMID:16818604, PMID:18056443, PMID:20351172
  Regulation: The E3 ubiquitin-protein ligase activity is inhibited by phosphorylation by AURKA. Activity is increased by phosphatase treatment.
  Location: Nucleus. Chromosome. Cytoplasm. [Isoform 3]: Cytoplasm. [Isoform 5]: Cytoplasm
  Function: E3 ubiquitin-protein ligase that specifically mediates the formation of 'Lys-6'-linked polyubiquitin chains and plays a central role in DNA repair by facilitating cellular responses to DNA damage (PubMed:10500182, PubMed:12887909, PubMed:12890688, PubMed:14976165, PubMed:16818604, PubMed:17525340, PubMed:19261748). It is unclear whether it also mediates the formation of other types of polyubiquitin chains (PubMed:12890688). The BRCA1-BARD1 heterodimer coordinates a diverse range of cellular pathways such as DNA damage repair, ubiquitination and transcriptional regulation to maintain genomic stability (PubMed:12890688, PubMed:14976165, PubMed:20351172). Regulates centrosomal microtubule nucleation (PubMed:18056443). Required for appropriate cell cycle arrests after ionizing irradiation in both the S-phase and the G2 phase of the cell cycle (PubMed:10724175, PubMed:11836499, PubMed:12183412, PubMed:19261748). Required for FANCD2 targeting to sites of DNA damage (PubMed:12887909). Inhibits lipid synthesis by binding to inactive phosphorylated ACACA and preventing its dephosphorylation (PubMed:16326698). Contributes to homologous recombination repair (HRR) via its direct interaction with PALB2, fine-tunes recombinational repair partly through its modulatory role in the PALB2-dependent loading of BRCA2-RAD51 repair machinery at DNA breaks (PubMed:19369211). Component of the BRCA1-RBBP8 complex which regulates CHEK1 activation and controls cell cycle G2/M checkpoints on DNA damage via BRCA1-mediated ubiquitination of RBBP8 (PubMed:16818604). Acts as a transcriptional activator (PubMed:20160719).
Member: BTB/POZ domain-containing protein 1, gene BTBD1, UniProt Q9H0C5
  Location: Cytoplasm
  Function: Probable substrate-specific adapter of an E3 ubiquitin-protein ligase complex which mediates the ubiquitination and subsequent proteasomal degradation of target proteins (PubMed:14528312). Seems to regulate expression levels and/or subnuclear distribution of TOP1, via an unknown mechanism (By similarity). May play a role in mesenchymal differentiation where it promotes myogenic differentiation and suppresses adipogenesis (By similarity).
Member: F-box/WD repeat-containing protein 1A, gene BTRC, UniProt Q9Y297
  Location: Cytoplasm. Nucleus
  Function: Substrate recognition component of a SCF (SKP1-CUL1-F-box protein) E3 ubiquitin-protein ligase complex which mediates the ubiquitination and subsequent proteasomal degradation of target proteins (PubMed:10066435, PubMed:10497169, PubMed:10644755, PubMed:10835356, PubMed:11158290, PubMed:11238952, PubMed:11359933, PubMed:11994270, PubMed:12791267, PubMed:12902344, PubMed:14603323, PubMed:14681206, PubMed:14988407, PubMed:15448698, PubMed:15917222, PubMed:16371461, PubMed:22017875, PubMed:22017876, PubMed:22017877, PubMed:22087322, PubMed:25503564, PubMed:25704143, PubMed:36608670, PubMed:9859996, PubMed:9990852). Recognizes and binds to phosphorylated target proteins (PubMed:10066435, PubMed:10497169, PubMed:10644755, PubMed:10835356, PubMed:11158290, PubMed:11238952, PubMed:11359933, PubMed:11994270, PubMed:12791267, PubMed:12902344, PubMed:14603323, PubMed:14681206, PubMed:14988407, PubMed:15448698, PubMed:15917222, PubMed:16371461, PubMed:22017875, PubMed:22017876, PubMed:22017877, PubMed:22087322, PubMed:25503564, PubMed:25704143, PubMed:36608670, PubMed:9859996, PubMed:9990852). SCF(BTRC) mediates the ubiquitination of CTNNB1 and participates in Wnt signaling (PubMed:12077367, PubMed:12820959). SCF(BTRC) mediates the ubiquitination of phosphorylated NFKB1, ATF4, CDC25A, DLG1, FBXO5, PER1, SMAD3, SMAD4, SNAI1 and probably NFKB2 (PubMed:10835356, PubMed:11238952, PubMed:14603323, PubMed:14681206). SCF(BTRC) mediates the ubiquitination of NFKBIA, NFKBIB and NFKBIE; the degradation frees the associated NFKB1 to translocate into the nucleus and to activate transcription (PubMed:10066435, PubMed:10497169, PubMed:10644755, PubMed:9859996). Ubiquitination of NFKBIA occurs at 'Lys-21' and 'Lys-22' (PubMed:10066435). The SCF(FBXW11) complex also regulates NF-kappa-B by mediating ubiquitination of phosphorylated NFKB1: specifically ubiquitinates the p105 form of NFKB1, leading to its degradation (PubMed:10835356, PubMed:11158290, PubMed:14673179). SCF(BTRC) mediates the ubiquitination of CEP68; this is required for centriole separation during mitosis (PubMed:25503564, PubMed:25704143). SCF(BTRC) mediates the ubiquitination and subsequent degradation of nuclear NFE2L1 (By similarity). Has an essential role in the control of the clock-dependent transcription via degradation of phosphorylated PER1 and PER2 (PubMed:15917222). May be involved in ubiquitination and subsequent proteasomal degradation through a DBB1-CUL4 E3 ubiquitin-protein ligase. Required for activation of NFKB-mediated transcription by IL1B, MAP3K14, MAP3K1, IKBKB and TNF. SCF(BTRC) acts as a negative regulator of smoothened signaling by mediating ubiquitination of GLI2 and GLI3 in absence of smoothened, promoting their processing into transcription repressors (PubMed:16705181, PubMed:16371461). Mediates ubiquitination of REST, thereby leading to its proteasomal degradation (PubMed:18354482, PubMed:21258371). SCF(BTRC) mediates the ubiquitination and subsequent proteasomal degradation of KLF4; thereby negatively regulating cell pluripotency maintenance and embryogenesis (By similarity). SCF(BTRC) acts as a regulator of mTORC1 signaling pathway by catalyzing ubiquitination and subsequent proteasomal degradation of phosphorylated DEPTOR, TFE3 and MITF (PubMed:22017875, PubMed:22017876, PubMed:22017877, PubMed:33110214, PubMed:36608670). SCF(BTRC) directs 'Lys-48'-linked ubiquitination of UBR2 in the T-cell receptor signaling pathway (PubMed:38225265).
  Evidence for the pathway: experimental (PMID:10835356, PMID:11158290, PMID:16371461, PMID:16705181, PMID:22017875, PMID:22017876, PMID:22017877, PMID:36608670, PMID:9859996, PMID:9990852)
Member: E3 ubiquitin-protein ligase CBL, gene CBL, UniProt P22681, EC 2.3.2.27
  S-ubiquitinyl-[E2 ubiquitin-conjugating enzyme]-L-cysteine + [acceptor protein]-L-lysine = [E2 ubiquitin-conjugating enzyme]-L-cysteine + N(6)-ubiquitinyl-[acceptor protein]-L-lysine. PMID:10514377, PMID:14661060, PMID:17509076, PMID:40101708
  Location: Cytoplasm. Cell membrane. Cell projection, cilium. Golgi apparatus
  Evidence for the pathway: experimental (PMID:10514377, PMID:14661060, PMID:17509076, PMID:28381567, PMID:40101708)
Member: E3 ubiquitin-protein ligase CBL-B, gene CBLB, UniProt Q13191, EC 2.3.2.27
  S-ubiquitinyl-[E2 ubiquitin-conjugating enzyme]-L-cysteine + [acceptor protein]-L-lysine = [E2 ubiquitin-conjugating enzyme]-L-cysteine + N(6)-ubiquitinyl-[acceptor protein]-L-lysine. PMID:14661060, PMID:20525694, PMID:40101708
  Location: Cytoplasm
  Evidence for the pathway: experimental (PMID:40101708)
Member: E3 ubiquitin-protein ligase Hakai, gene CBLL1, UniProt Q75N03, EC 2.3.2.27
  S-ubiquitinyl-[E2 ubiquitin-conjugating enzyme]-L-cysteine + [acceptor protein]-L-lysine = [E2 ubiquitin-conjugating enzyme]-L-cysteine + N(6)-ubiquitinyl-[acceptor protein]-L-lysine.
  Location: Nucleus speckle. Nucleus, nucleoplasm. Cytoplasm
  Evidence for the pathway: by similarity
Member: E3 ubiquitin-protein ligase CBLL2, gene CBLL2, UniProt Q8N7E2, EC 2.3.2.27
  S-ubiquitinyl-[E2 ubiquitin-conjugating enzyme]-L-cysteine + [acceptor protein]-L-lysine = [E2 ubiquitin-conjugating enzyme]-L-cysteine + N(6)-ubiquitinyl-[acceptor protein]-L-lysine. PMID:20657603
  Location: Cytoplasm
  Evidence for the pathway: experimental (PMID:20657603)
Member: E3 ubiquitin-protein ligase CCNB1IP1, gene CCNB1IP1, UniProt Q9NPC3, EC 2.3.2.27
  S-ubiquitinyl-[E2 ubiquitin-conjugating enzyme]-L-cysteine + [acceptor protein]-L-lysine = [E2 ubiquitin-conjugating enzyme]-L-cysteine + N(6)-ubiquitinyl-[acceptor protein]-L-lysine. PMID:12612082
  Location: Nucleus. Chromosome
  Function: Ubiquitin E3 ligase that acts as a limiting factor for crossing-over during meiosis: required during zygonema to limit the colocalization of RNF212 with MutS-gamma-associated recombination sites and thereby establish early differentiation of crossover and non-crossover sites. Later, it is directed by MutL-gamma to stably accumulate at designated crossover sites. Probably promotes the dissociation of RNF212 and MutS-gamma to allow the progression of recombination and the implementation of the final steps of crossing over (By similarity). Modulates cyclin-B levels and participates in the regulation of cell cycle progression through the G2 phase. Overexpression causes delayed entry into mitosis.
Member: Cell division cycle protein 16 homolog, gene CDC16, UniProt Q13042
  Location: Cytoplasm, cytoskeleton, microtubule organizing center, centrosome. Cytoplasm, cytoskeleton, spindle
  Function: Component of the anaphase promoting complex/cyclosome (APC/C), a cell cycle-regulated E3 ubiquitin ligase that controls progression through the cell cycle (PubMed:18485873). APC/C acts by mediating ubiquitination and subsequent degradation of target proteins: it mainly mediates the formation of 'Lys-11'-linked polyubiquitin chains and, to a lower extent, the formation of 'Lys-48'- and 'Lys-63'-linked polyubiquitin chains (PubMed:18485873). APC/C complex catalyzes assembly of branched 'Lys-11'-/'Lys-48'-linked branched ubiquitin chains on target proteins (PubMed:29033132). APC/C is activated by CDC20 in the metaphase/anaphase transition of cell cycle, targeting the degradation of cyclin B and securin (PubMed:27120157, PubMed:27509861). APC/C is regulated by the mitotic checkpoint complex (MCC), which inhibits APC/C and delays chromosome segregation (PubMed:27509861).
  Evidence for the pathway: experimental (PMID:18485873, PMID:29033132)
Member: Cell division cycle protein 20 homolog, gene CDC20, UniProt Q12834
  Location: Cytoplasm, cytoskeleton, microtubule organizing center, centrosome. Chromosome, centromere, kinetochore. Cytoplasm, cytoskeleton, spindle pole
  Function: Substrate-specific adapter and activator of the anaphase promoting complex/cyclosome (APC/C) that confers substrate specificity by binding to substrates and targeting them to the APC/C for ubiquitination and degradation (PubMed:9734353, PubMed:27030811, PubMed:29343641, PubMed:27120157, PubMed:27509861). Essential for activating APC/C in the metaphase/anaphase transition of the cell cycle, targeting the degradation of cyclin B and securin (PubMed:27120157, PubMed:27509861, PubMed:32666501). Recognizes and binds the destruction box (D box), KEB box and ABBA motifs on protein substrates (PubMed:29343641, PubMed:27509861). The CDC20-APC/C complex positively regulates the formation of synaptic vesicle clustering at active zone to the presynaptic membrane in postmitotic neurons (By similarity). CDC20-APC/C-induced degradation of NEUROD2 induces presynaptic differentiation (By similarity). The CDC20-APC/C complex promotes proper dilation formation and radial migration by degrading CCDC41 (By similarity). Component of the mitotic checkpoint complex (MCC), which inhibits APC/C and delays chromosome segregation until all chromosomes are properly attached to the mitotic spindle (PubMed:27509861). The MCC, which consists of CDC20, MAD2L1/MAD2, BUB1B/BUBR1 and BUB3, is a key player of the spindle assembly checkpoint (PubMed:27509861). The MCC-bound APC/C complex is inactive and this delays the metaphase/anaphase transition (PubMed:9811605, PubMed:9637688, PubMed:27509861). When the spindle assembly checkpoint is silenced, the MCC-APC/C complex recruits the E2 enzyme UBCH10 and triggers the auto-ubiquitination of CDC20 in the MCC, thereby reactivating APC/C for transition into anaphase (PubMed:27509861).
  Evidence for the pathway: experimental (PMID:29343641)
Member: Cell division cycle protein 23 homolog, gene CDC23, UniProt Q9UJX2
  Function: Component of the anaphase promoting complex/cyclosome (APC/C), a cell cycle-regulated E3 ubiquitin ligase that controls progression through the cell cycle (PubMed:18485873, PubMed:27120157, PubMed:27509861). APC/C acts by mediating ubiquitination and subsequent degradation of target proteins: it mainly mediates the formation of 'Lys-11'-linked polyubiquitin chains and, to a lower extent, the formation of 'Lys-48'- and 'Lys-63'-linked polyubiquitin chains (PubMed:18485873). APC/C catalyzes assembly of branched 'Lys-11'-/'Lys-48'-linked branched ubiquitin chains on target proteins (PubMed:29033132). APC/C is activated by CDC20 in the metaphase/anaphase transition of cell cycle, targeting the degradation of cyclin B and securin (PubMed:27120157, PubMed:27509861). APC/C is regulated by the mitotic checkpoint complex (MCC), which inhibits APC/C and delays chromosome segregation (PubMed:27509861).
  Evidence for the pathway: experimental (PMID:18485873, PMID:29033132)
Member: Anaphase-promoting complex subunit CDC26, gene CDC26, UniProt Q8NHZ8
  Location: Nucleus
  Function: Component of the anaphase promoting complex/cyclosome (APC/C), a cell cycle-regulated E3 ubiquitin ligase that controls progression through the cell cycle (PubMed:18485873, PubMed:27120157, PubMed:27509861). Together with the RING-H2 protein ANAPC11, forms the catalytic component of the E3 ubiquitin ligase complex (PubMed:18485873, PubMed:27120157, PubMed:27509861). APC/C acts by mediating ubiquitination and subsequent degradation of target proteins: it mainly mediates the formation of 'Lys-11'-linked polyubiquitin chains and, to a lower extent, the formation of 'Lys-48'- and 'Lys-63'-linked polyubiquitin chains (PubMed:18485873). APC/C catalyzes assembly of branched 'Lys-11'-/'Lys-48'-linked branched ubiquitin chains on target proteins (PubMed:29033132). APC/C is activated by CDC20 in the metaphase/anaphase transition of cell cycle, targeting the degradation of cyclin B and securin (PubMed:27120157, PubMed:27509861). APC/C is regulated by the mitotic checkpoint complex (MCC), which inhibits APC/C and delays chromosome segregation (PubMed:27509861). May recruit the E2 ubiquitin-conjugating enzymes to the complex (PubMed:18485873).
  Evidence for the pathway: experimental (PMID:18485873, PMID:29033132)
Member: Cell division cycle protein 27 homolog, gene CDC27, UniProt P30260
  Location: Nucleus. Cytoplasm, cytoskeleton, spindle
  Function: Component of the anaphase promoting complex/cyclosome (APC/C), a cell cycle-regulated E3 ubiquitin ligase that controls progression through the cell cycle (PubMed:18485873, PubMed:27120157, PubMed:27509861). APC/C acts by mediating ubiquitination and subsequent degradation of target proteins: it mainly mediates the formation of 'Lys-11'-linked polyubiquitin chains and, to a lower extent, the formation of 'Lys-48'- and 'Lys-63'-linked polyubiquitin chains (PubMed:18485873). APC/C catalyzes assembly of branched 'Lys-11'-/'Lys-48'-linked branched ubiquitin chains on target proteins (PubMed:29033132). APC/C is activated by CDC20 in the metaphase/anaphase transition of cell cycle, targeting the degradation of cyclin B and securin (PubMed:27120157, PubMed:27509861). APC/C is regulated by the mitotic checkpoint complex (MCC), which inhibits APC/C and delays chromosome segregation (PubMed:27509861).
  Evidence for the pathway: experimental (PMID:29033132)
Member: Ubiquitin-conjugating enzyme E2 R1, gene CDC34, UniProt P49427, EC 2.3.2.23, 2.3.2.24
  S-ubiquitinyl-[E1 ubiquitin-activating enzyme]-L-cysteine + [E2 ubiquitin-conjugating enzyme]-L-cysteine = [E1 ubiquitin-activating enzyme]-L-cysteine + S-ubiquitinyl-[E2 ubiquitin-conjugating enzyme]-L-cysteine. PMID:12037680, PMID:17698585, PMID:20061386, PMID:20347421, PMID:38326650
  S-ubiquitinyl-[E1 ubiquitin-activating enzyme]-L-cysteine + [acceptor protein]-L-lysine = [E1 ubiquitin-activating enzyme]-L-cysteine + N(6)-monoubiquitinyl-[acceptor protein]-L-lysine. PMID:17588522
  Regulation: CDC34-catalyzed polyubiquitin chain assembly activity is stimulated by the conjugation of NEDD8 to the CUL1 SCF E3 ligase complex subunit.
  Location: Cytoplasm. Nucleus
  Evidence for the pathway: experimental (PMID:38326650)
Member: Cell division cycle-associated protein 3, gene CDCA3, UniProt Q99618
  Location: Cytoplasm, cytosol
  Function: F-box-like protein which is required for entry into mitosis. Acts by participating in E3 ligase complexes that mediate the ubiquitination and degradation of WEE1 kinase at G2/M phase (By similarity).
Member: E3 ubiquitin-protein ligase CHFR, gene CHFR, UniProt Q96EP1, EC 2.3.2.27
  S-ubiquitinyl-[E2 ubiquitin-conjugating enzyme]-L-cysteine + [acceptor protein]-L-lysine = [E2 ubiquitin-conjugating enzyme]-L-cysteine + N(6)-ubiquitinyl-[acceptor protein]-L-lysine. PMID:11807090, PMID:11912157, PMID:14562038, PMID:18172500, PMID:19182791
  Location: Nucleus, PML body
  Function: E3 ubiquitin-protein ligase that functions in the antephase checkpoint by actively delaying passage into mitosis in response to microtubule poisons. Acts in early prophase before chromosome condensation, when the centrosome move apart from each other along the periphery of the nucleus. Probably involved in signaling the presence of mitotic stress caused by microtubule poisons by mediating the 'Lys-48'-linked ubiquitination of target proteins, leading to their degradation by the proteasome. Promotes the ubiquitination and subsequent degradation of AURKA and PLK1. Probably acts as a tumor suppressor, possibly by mediating the polyubiquitination of HDAC1, leading to its degradation. May also promote the formation of 'Lys-63'-linked polyubiquitin chains and functions with the specific ubiquitin-conjugating UBC13-MMS2 (UBE2N-UBE2V2) heterodimer. Substrates that are polyubiquitinated at 'Lys-63' are usually not targeted for degradation, but are rather involved in signaling cellular stress.
Member: Cytokine-inducible SH2-containing protein, gene CISH, UniProt Q9NSE2
  Function: SOCS family proteins form part of a classical negative feedback system that regulates cytokine signal transduction. CIS is involved in the negative regulation of cytokines that signal through the JAK-STAT5 pathway such as erythropoietin, prolactin and interleukin 3 (IL3) receptor. Inhibits STAT5 trans-activation by suppressing its tyrosine phosphorylation. May be a substrate-recognition component of a SCF-like ECS (Elongin BC-CUL2/5-SOCS-box protein) E3 ubiquitin-protein ligase complex which mediates the ubiquitination and subsequent proteasomal degradation of target proteins (By similarity).
Member: CCR4-NOT transcription complex subunit 4, gene CNOT4, UniProt O95628, EC 2.3.2.27
  S-ubiquitinyl-[E2 ubiquitin-conjugating enzyme]-L-cysteine + [acceptor protein]-L-lysine = [E2 ubiquitin-conjugating enzyme]-L-cysteine + N(6)-ubiquitinyl-[acceptor protein]-L-lysine. PMID:11823428, PMID:26575292, PMID:29861391
  Location: Cytoplasm. Nucleus
  Function: Has E3 ubiquitin ligase activity, promoting ubiquitination and degradation of target proteins (PubMed:11823428, PubMed:22159038, PubMed:26575292). Involved in activation of the JAK/STAT pathway (PubMed:11823428, PubMed:22159038). Catalyzes ubiquitination of methylated RBM15 (PubMed:26575292). Plays a role in quality control of translation of mitochondrial outer membrane-localized mRNA (PubMed:29861391). As part of the PINK1-regulated signaling, upon mitochondria damage, ubiquitinates ABCE1 and thereby recruits autophagy receptors to the mitochondrial outer membrane to initiate mitophagy (PubMed:29861391).
  Evidence for the pathway: experimental (PMID:26575292)
Member: E3 ubiquitin-protein ligase COP1, gene COP1, UniProt Q8NHY2, EC 2.3.2.27
  S-ubiquitinyl-[E2 ubiquitin-conjugating enzyme]-L-cysteine + [acceptor protein]-L-lysine = [E2 ubiquitin-conjugating enzyme]-L-cysteine + N(6)-ubiquitinyl-[acceptor protein]-L-lysine. PMID:12615916
  Regulation: TRIB1 competes with substrates for RFWD2 binding.
  Location: Nucleus speckle. Cytoplasm
  Function: E3 ubiquitin-protein ligase that mediates ubiquitination and subsequent proteasomal degradation of target proteins. E3 ubiquitin ligases accept ubiquitin from an E2 ubiquitin-conjugating enzyme in the form of a thioester and then directly transfers the ubiquitin to targeted substrates. Involved in JUN ubiquitination and degradation. Directly involved in p53 (TP53) ubiquitination and degradation, thereby abolishing p53-dependent transcription and apoptosis. Ubiquitinates p53 independently of MDM2 or RCHY1. Probably mediates E3 ubiquitin ligase activity by functioning as the essential RING domain subunit of larger E3 complexes. In contrast, it does not constitute the catalytic RING subunit in the DCX DET1-COP1 complex that negatively regulates JUN, the ubiquitin ligase activity being mediated by RBX1. Involved in 14-3-3 protein sigma/SFN ubiquitination and proteasomal degradation, leading to AKT activation and promotion of cell survival. Ubiquitinates MTA1 leading to its proteasomal degradation. Upon binding to TRIB1, ubiquitinates CEBPA, which lacks a canonical COP1-binding motif (Probable).
Member: Protein cereblon, gene CRBN, UniProt Q96SW2
  Location: Cytoplasm. Nucleus. Membrane; Peripheral membrane protein
  Function: Substrate recognition component of a DCX (DDB1-CUL4-X-box) E3 protein ligase complex that mediates the ubiquitination and subsequent proteasomal degradation of target proteins, such as MEIS2, ILF2, GLUL, IKZF1 and CSNK1A1 (PubMed:26990986, PubMed:33009960, PubMed:41565821). Normal degradation of key regulatory proteins is required for normal limb outgrowth and expression of the fibroblast growth factor FGF8 (PubMed:20223979, PubMed:24328678, PubMed:25043012, PubMed:25108355). Maintains presynaptic glutamate release and consequently cognitive functions, such as memory and learning, by negatively regulating large-conductance calcium-activated potassium (BK) channels in excitatory neurons (PubMed:18414909, PubMed:29530986). Likely to function by regulating the assembly and neuronal surface expression of BK channels via its interaction with KCNT1 (PubMed:18414909). May also be involved in regulating anxiety-like behaviors via a BK channel-independent mechanism (By similarity). Plays a negative role in TLR4 signaling by interacting with TRAF6 and ECSIT, leading to inhibition of ECSIT ubiquitination, an important step of the signaling (PubMed:31620128).
  Evidence for the pathway: experimental (PMID:20223979, PMID:41565821, PMID:25108355)
Member: Cullin-1, gene CUL1, UniProt Q13616
  Function: Core component of multiple cullin-RING-based SCF (SKP1-CUL1-F-box protein) E3 ubiquitin-protein ligase complexes, which mediate the ubiquitination of proteins involved in cell cycle progression, signal transduction and transcription. SCF complexes and ARIH1 collaborate in tandem to mediate ubiquitination of target proteins (PubMed:22017875, PubMed:22017877, PubMed:27565346). In the SCF complex, serves as a rigid scaffold that organizes the SKP1-F-box protein and RBX1 subunits. May contribute to catalysis through positioning of the substrate and the ubiquitin-conjugating enzyme (PubMed:38326650). The E3 ubiquitin-protein ligase activity of the complex is dependent on the neddylation of the cullin subunit and exchange of the substrate recognition component is mediated by TIP120A/CAND1 (PubMed:12609982, PubMed:38326650). The E3 ubiquitin-protein ligase activity is regulated by the COP9 signalosome (CSN), which restores the ligase to its inactive state and resets the ligase for substrate recognition by reversing the activating neddylation on the cullin (PubMed:41577659). The functional specificity of the SCF complex depends on the F-box protein as substrate recognition component (PubMed:38326650). SCF(BTRC) and SCF(FBXW11) direct ubiquitination of CTNNB1 and participate in Wnt signaling. SCF(FBXW11) directs ubiquitination of phosphorylated NFKBIA. SCF(BTRC) directs ubiquitination of NFKBIB, NFKBIE, ATF4, SMAD3, SMAD4, CDC25A, FBXO5 and probably NFKB2. SCF(BTRC) and/or SCF(FBXW11) direct ubiquitination of CEP68 (PubMed:25503564, PubMed:25704143). SCF(SKP2) directs ubiquitination of phosphorylated CDKN1B/p27kip and is involved in regulation of G1/S transition. SCF(SKP2) directs ubiquitination of ORC1, CDT1, RBL2, ELF4, CDKN1A, RAG2, FOXO1A, and probably MYC and TAL1. SCF(FBXW7) directs ubiquitination of CCNE1, NOTCH1 released notch intracellular domain (NICD), and probably PSEN1. SCF(FBXW2) directs ubiquitination of GCM1. SCF(FBXO32) directs ubiquitination of MYOD1. SCF(FBXO7) directs ubiquitination of BIRC2 and DLGAP5. SCF(FBXO33) directs ubiquitination of YBX1. SCF(FBXO1) directs ubiquitination of BCL6 and DTL but does not seem to direct ubiquitination of TP53. SCF(BTRC) mediates the ubiquitination of NFKBIA at 'Lys-21' and 'Lys-22'; the degradation frees the associated NFKB1-RELA dimer to translocate into the nucleus and to activate transcription. SCF(CCNF) directs ubiquitination of CCP110. SCF(FBXL3) and SCF(FBXL21) direct ubiquitination of CRY1 and CRY2. SCF(FBXO9) directs ubiquitination of TTI1 and TELO2. SCF(FBXO10) directs ubiquitination of BCL2. Neddylated CUL1-RBX1 ubiquitinates p53/TP53 recruited by Cul7-RING(FBXW8) complex (PubMed:35982156). SCF(BTRC) directs 'Lys-48'-linked ubiquitination of UBR2 in the T-cell receptor signaling pathway (PubMed:38225265). The SCF(FBXO31) protein ligase complex specifically mediates the ubiquitination of proteins amidated at their C-terminus in response to oxidative stress (PubMed:39880951).
  Evidence for the pathway: experimental (PMID:22017875, PMID:22017877, PMID:22405651, PMID:38326650, PMID:39880951, PMID:41577659)
Member: Cullin-2, gene CUL2, UniProt Q13617
  Location: Nucleus
  Function: Core component of multiple cullin-RING-based ECS (ElonginB/C-CUL2/5-SOCS-box protein) E3 ubiquitin-protein ligase complexes, which mediate the ubiquitination of target proteins (PubMed:11384984, PubMed:26138980, PubMed:29775578, PubMed:29779948, PubMed:37844242, PubMed:38326650, PubMed:33567268). CUL2 serves as a rigid scaffold in the complex and may contribute to catalysis through positioning of the substrate and the E2 ubiquitin-conjugating enzyme (PubMed:10973499, PubMed:11384984, PubMed:12609982, PubMed:24076655, PubMed:9122164, PubMed:37844242, PubMed:38326650). The E3 ubiquitin-protein ligase activity of the complex is dependent on the neddylation of the cullin subunit and is inhibited by the association of the deneddylated cullin subunit with TIP120A/CAND1 (PubMed:12609982, PubMed:24076655, PubMed:27565346, PubMed:38326650). The functional specificity of the ECS complex depends on the substrate recognition component (PubMed:10973499, PubMed:26138980, PubMed:29775578, PubMed:29779948, PubMed:9122164, PubMed:38326650). ECS(VHL) mediates the ubiquitination of hypoxia-inducible factor (HIF) (PubMed:10973499, PubMed:9122164). A number of ECS complexes (containing either KLHDC2, KLHDC3, KLHDC10, APPBP2, FEM1A, FEM1B or FEM1C as substrate-recognition component) are part of the DesCEND (destruction via C-end degrons) pathway, which recognizes a C-degron located at the extreme C terminus of target proteins, leading to their ubiquitination and degradation (PubMed:26138980, PubMed:29775578, PubMed:29779948, PubMed:37844242). ECS complexes and ARIH1 collaborate in tandem to mediate ubiquitination of target proteins (PubMed:27565346). ECS(LRR1) ubiquitinates MCM7 and promotes CMG replisome disassembly by VCP and chromatin extraction during S-phase (By similarity).
  Evidence for the pathway: experimental (PMID:26138980, PMID:29775578, PMID:29779948, PMID:37844242, PMID:38326650)

Pathway: protein ubiquitination (protein modification) in Homo sapiens (Human). (part 2 of 13)
